Caption: Mannose metabolic pathway.
Paper: Mannose Efflux from the Cells. Vandana Sharma, et al. J Biol Chem. 2011 Mar 25;286(12):10193-10200. PMC3060472, F1
Pathway figure: Mannose metabolic pathway
